Organism: Escherichia fergusonii (strain ATCC 35469 / DSM 13698 / CCUG 18766 / IAM 14443 / JCM 21226 / LMG 7866 / NBRC 102419 / NCTC 12128 / CDC 0568-73)

Sub-pathway: oxaloacetate from (S)-malate (quinone route)
Step 1 of 1: Probable malate:quinone oxidoreductase, gene mqo (EFER_0950), UniProt B7LMB2, EC 1.1.5.4
  (S)-malate + a quinone = a quinol + oxaloacetate [RHEA:46012]
  Cofactors: FAD
  Evidence for the pathway: by sequence model

Pathway: tricarboxylic acid cycle (carbohydrate metabolism) in Escherichia fergusonii (strain ATCC 35469 / DSM 13698 / CCUG 18766 / IAM 14443 / JCM 21226 / LMG 7866 / NBRC 102419 / NCTC 12128 / CDC 0568-73).
